Organism: Oryza sativa subsp. japonica (Rice)

Member: Peroxisomal fatty acid beta-oxidation multifunctional protein, gene MFP (Os02g0274100), UniProt Q8W1L6, EC 4.2.1.17, 5.1.2.3, 5.3.3.8, 1.1.1.35
  a (3S)-3-hydroxyacyl-CoA = a (2E)-enoyl-CoA + H2O [RHEA:16105] PMID:11706039
  a 4-saturated-(3S)-3-hydroxyacyl-CoA = a (3E)-enoyl-CoA + H2O [RHEA:20724] PMID:11706039
  a (3Z)-enoyl-CoA = a 4-saturated (2E)-enoyl-CoA [RHEA:45900] PMID:11706039
  a (3E)-enoyl-CoA = a 4-saturated (2E)-enoyl-CoA [RHEA:45228] PMID:11706039
  (3S)-3-hydroxybutanoyl-CoA = (3R)-3-hydroxybutanoyl-CoA [RHEA:21760] PMID:11706039
  a (3S)-3-hydroxyacyl-CoA + NAD(+) = a 3-oxoacyl-CoA + NADH + H(+) [RHEA:22432] PMID:11706039
  Location: Peroxisome. Cytoplasm, cytoskeleton
  Function: Multifunctional enzyme involved in fatty acid beta-oxidation. Also binds to RNA and microtubules. Possible role in subcellular mRNA localization and RNA-cytoskeleton interactions.

Pathway: fatty acid beta-oxidation (lipid metabolism) in Oryza sativa subsp. japonica (Rice).
